Reaction: O2 + Cysteamine <-> Hypotaurine (SABIO-RK)
Pathways: Metabolic pathways; Taurine and hypotaurine metabolism
KEGG Reaction: R02467